Data on one enzyme class from the literature (BRENDA) (part 4 of 4)

Molecular weight:
- 145000 Da (gel filtration); Vigna radiata [Yang 2004]
- 158000 Da (gel filtration); Vigna radiata [Maeshima 1990]
- 20100 Da (SDS-PAGE); Sesamum indicum [Hemalatha 2002]
- 20800 Da (gel filtration); Sesamum indicum [Hemalatha 2002]
- 21900 Da (calculated from amino acid sequence); Sesamum indicum [Hemalatha 2002]
- 38770 Da (calculated from the predicted amino acid sequence after removal of the signal peptide); Ascaris suum [Islam 2003]
- 39000 Da (SDS-PAGE); Ascaris suum [Islam 2003]
- 40600 Da (calculated from predicted amino acid sequence of the entire ORF); Ascaris suum [Islam 2003]
- 47300 Da (calculated from predicted amino acid sequence); Trypanosoma brucei [Lemercier 2004]
- 60000 Da (SDS-PAGE); Escherichia coli, Rhodospirillum rubrum [Schultz 2003, Schultz 2004]
- 65000 Da (SDS-PAGE); Periplaneta americana [Motta 2009]
- 71000 Da (calculated from predicted amino acid sequence); Escherichia coli [Schultz 2003]
- 73000 Da (2 * 73000, SDS-PAGE); Vigna radiata [Yang 2004]
- 73000 Da (SDS-PAGE); Vigna radiata [Nakanishi 2001]
- 75000 Da (SDS-PAGE); Toxoplasma gondii [Drozdowicz 2003]
- 85000 Da (calculated from predicted amino acid sequence); Toxoplasma gondii [Drozdowicz 2003]

pH optimum:
- 6.5 (in the presence of Zn2+); Trypanosoma brucei [Lemercier 2004]
- 6.5-6.7; Herpetomonas sp. [Soares Medeiros 2005]
- 7 (activity optimum at pH around 7.0); Periplaneta americana [Motta 2009]
- 7-8; Ascaris suum [Islam 2003]
- 7.5 (in the presence of Mg2+); Trypanosoma brucei [Lemercier 2004]
- 7.5-9; Bacillus sp. PS3 [Masuda 2002]
- 7.8; Escherichia coli [Schultz 2003]
- 8; Avena sativa [Wang 1986]
- 8.6; Sesamum indicum [Hemalatha 2002]

pH range:
- 5-9.5; Ascaris suum [Islam 2003]
- 6-12; Sesamum indicum [Hemalatha 2002]
- 6-7.2 (drastic loss of activity above pH 7.2); Herpetomonas sp. [Soares Medeiros 2005]

Temperature optimum:
- 25 °C (assay at); Leishmania amazonensis, Herpetomonas sp. [Espiau 2006, Soares Medeiros 2005]
- 50 °C; Sesamum indicum [Hemalatha 2002]
- 55 °C; Ascaris suum [Islam 2004]

Temperature range:
- 20-65 °C; Ascaris suum [Islam 2004]
- 30-60 °C; Sesamum indicum [Hemalatha 2002]

pI:
- 6 (calculated from predicted amino acid sequence); Trypanosoma brucei [Lemercier 2004]
- 7.1 (calculated from predicted amino acid sequence and detected in isoelectric focusing); Ascaris suum [Islam 2003]

pH stability:
- 6-10 (stable); Sesamum indicum [Hemalatha 2002]

Thermal stability:
- 4 °C (3-4 h, 50% loss of activity); Avena sativa [Wang 1986]
- 40 °C (stable in the absence of Mg2+); Ascaris suum [Islam 2004]
- 50 °C (stable for up to 30 min); Sesamum indicum [Hemalatha 2002]
- 50 °C (stable in the presence of Mg2+); Ascaris suum [Islam 2004]
- 60 °C (33% loss of activity within 30 min); Sesamum indicum [Hemalatha 2002]
- 60 °C (unstable above); Vigna radiata [Yang 2004]
- 80 °C (complete loss of activity within 15 min); Sesamum indicum [Hemalatha 2002]

Stability:
- 4 M urea for 30 min does not affect activity; Sesamum indicum [Hemalatha 2002]
- Mg2+ partially stabilizes enzyme against tryptic digestion; Vigna radiata [Nakanishi 2001]
- Mg2+ protects against inactivation and protease digestion; Rhodospirillum rubrum [McIntosh 2002]
- Mg2+ stabilizes enzyme; Sesamum indicum [Hemalatha 2002]
- Mg2+/diphosphate protects against inhibition by all inhibitors in the study; Rhodospirillum rubrum [Schultz 2004]
- Mg2+/diphosphate protects against thermal inactivation; Vigna radiata [Yang 2004]

Organic solvents:
- Ethanol (70% of activity in 50% solution); Sesamum indicum [Hemalatha 2002]
- Methanol (70% of activity in 50% solution); Sesamum indicum [Hemalatha 2002]

Cloning:
- DNA and amino acid sequence determination and analysis, phylogenetic tree and sequence comparisons, overview; Thermobifida fusca, Chloroflexus aurantiacus, Chlorobaculum tepidum, Novosphingobium aromaticivorans, Caldanaerobacter subterraneus subsp. tengcongensis, Rhodospirillum rubrum, Trypanosoma cruzi, Arabidopsis thaliana, Streptomyces coelicolor, Thermotoga maritima [Serrano 2004]
- DNA and amino acid seuqnece determination and analysis, expression profile in maize plants, overview; Zea mays [Wisniewski 2004]
- expressed in Agrostis stolonifera cultivar Penn A-4; Arabidopsis thaliana [Li 2010]
- expressed in embryogenic calli of Eleusine coracana (finger millet); Sorghum bicolor [Anjaneyulu 2014]
- expressed in Escherichia coli BL21 (DE3) cells and Saccharomyces cerevisiae BY4741 cells; Arabidopsis thaliana, Oryza sativa [Yoon 2013]
- expressed in Escherichia coli BL21(DE3); Trypanosoma brucei [Lemercier 2004]
- expressed in Escherichia coli C43(DE3); Escherichia coli, Rhodospirillum rubrum [Schultz 2003, Schultz 2004]
- expressed in Escherichia coli TOP10F'; Ascaris suum [Islam 2003]
- expressed in Nicotiana tabacum; Iris lactea [Meng 2017]
- expressed in Nicotiana tabacum variant Xanthi; Triticum aestivum [Khoudi 2012]
- expressed in Populusr davidiana x Populus bolleana and in an Arabidopsis thaliana knock out mutant of vacuolar H+-pyrophosphatase AVP1; Populus trichocarpa [Yang 2015]
- expressed in Saccharomyces cerevisiae BJ5458; Vigna radiata [Nakanishi 2001]
- expressed in Saccharomyces cerevisiae BJ5459; Toxoplasma gondii [Drozdowicz 2003]
- expressed in Saccharomyces cerevisiae strain w303-1a; Arabidopsis thaliana [Hernandez 2016]
- expressed in Solanum lycopersicum; Arabidopsis thaliana [Bhaskaran 2011]
- expression of AVP1, preferentially targeted to internal membranes, in Saccharomyces cerevisiae YPC3 mutant strain, generated from haploid strain W303-1A, and YPC4 mutant strain, generated from strain RS-1144; Arabidopsis thaliana [Perez-Castineira 2011]
- gene hppA, DNA and amino acid sequence determination and analysis, phylogenetic tree and sequence comparisons, overview; Pyrobaculum aerophilum [Serrano 2004]
- gene VSP1, DNA and amino acid sequence determination and analysis, phylogenetic analysis, overexpression of His-tagged wild-type and mutant enzymes in Escherichia coli, overexpression of wild-type and mutant enzymes in Leishmania amazonensis; Leishmania amazonensis [Espiau 2006]
- wild type and mutant enzymes expressed in Escherichia coli JM109; Bacillus sp. PS3 [Masuda 2002]

Purification:
- ammonium sulfate precipitation, DEAE Sephacel column chromatography, and Sephacryl S400HR gel filtration; Beta vulgaris [Sarafian 1989]
- Mono Q column chromatography and Sephacryl S400 gel filtration; Beta vulgaris, Zea mays, Arabidopsis thaliana, Vigna radiata [Rea 1992]
- partially by preparation of endoplasmic reticulum-enriched vesicles; Vigna radiata [Kuo 2005]
- partially by purification of acidocalcisomes using iodixanol gradients; Rhodospirillum rubrum [Seufferheld 2004]
- QAE-Toyopearl column chromatography, and Superdex 200 gel filtration; Vigna radiata [Maeshima 1990]
- recombinant enzyme; Bacillus sp. PS3 [Masuda 2002]
- recombinant protein using His-tag; Ascaris suum, Trypanosoma brucei [Islam 2003, Lemercier 2004]
- recombinant wild-type and mutant enzymes from Escherichia coli by nickel affinity chromatography; Leishmania amazonensis [Espiau 2006]
- solubilization with lysophosphatidylcholine and QAE-Toyopearl column chromatography; Vigna radiata [Maeshima 1989]

Application:
- drug development (VSP1 enzyme an attractive drug target against trypanosomatid parasites); Leishmania amazonensis [Espiau 2006]
- medicine (enzyme might serve as effective drug target); Toxoplasma gondii [Drozdowicz 2003]

Enzyme: EC 7.1.3.1: H+-exporting diphosphatase.
Names used:
- acidocalcisomal pyrophosphatase; Trypanosoma brucei, Leishmania amazonensis [Lemercier 2004, Espiau 2006]
- alkaline PPase; Sesamum indicum [Hemalatha 2002]
- Arabidopsis vacuolar proton-pump 1; Arabidopsis thaliana [Pizzio 2017]
- AVP1; Arabidopsis thaliana [Serrano 2004, Perez-Castineira 2011, Ferjani 2011, Hernandez 2016, Pizzio 2017, Bhaskaran 2011, Li 2010, Segami 2018, Pizzio 2015, Khadilkar 2016]
- AVP2; Arabidopsis thaliana [Serrano 2004]
- ER H+-pyrophosphatase; Vigna radiata [Kuo 2005]
- H(+)-pyrophosphatase; Rhodospirillum rubrum [Seufferheld 2004]
- H+ -PPase; Arabidopsis thaliana [Perez-Castineira 2011]
- H+ -translocating PPase; Arabidopsis thaliana [Perez-Castineira 2011]
- H+ translocating pyrophosphatase; Beta vulgaris [Hedrich 1989]
- H+-inorganic pyrophosphatase; Hordeum vulgare, Solanum lycopersicum [Fukuda 2006, Mohammed 2012]
- H+-PPase; Thermobifida fusca, Chloroflexus aurantiacus, Chlorobaculum tepidum, Novosphingobium aromaticivorans, Caldanaerobacter subterraneus subsp. tengcongensis, Rhodospirillum rubrum, Trypanosoma cruzi, Arabidopsis thaliana, Streptomyces coelicolor, Pyrobaculum aerophilum, Thermotoga maritima, Periplaneta americana, Beta vulgaris, Kalanchoe blossfeldiana, Oryza sativa, Vigna radiata, Triticum aestivum, Zygophyllum xanthoxylon, Iris lactea, Populus trichocarpa [Serrano 2004, Seufferheld 2004, Motta 2009, Ferjani 2012, Schmidt 1993, Fischer-Schliebs 1997, Asaoka 2016, Pizzio 2017, Yoon 2013, Britten 1992, Khoudi 2012, Bao 2016, Segami 2018, Pizzio 2015, Khadilkar 2016, Torabian 2018, Regmi 2016, Davies 1992, Meng 2017, Yang 2015]
- H+-pyrophosphatase; Beta vulgaris, Arabidopsis thaliana, Zygophyllum xanthoxylon [Sarafian 1992, Hernandez 2016, Bao 2016]
- H+-translocating inorganic pyrophosphatase; Vigna radiata, Citrus sinensis, Citrus aurantiifolia, Citrus limettioides, Beta vulgaris [Nakanishi 2001, Maeshima 1990, Marsh 2001, Sarafian 1989]
- hydrogen-translocating pyrophosphatase; Beta vulgaris [Schmidt 1993]
- inorganic pyrophosphatase; Vigna radiata, Arabidopsis thaliana, Saccharomyces cerevisiae [Kuo 2005, Perez-Castineira 2011, Ferjani 2012, Lin 1986]
- membrane-bound proton-pumping pyrophosphatase; Nicotiana benthamiana [Graus 2018]
- membrane-bound proton-translocating pyrophosphatase; Pyrobaculum aerophilum, Thermotoga maritima [Serrano 2004]
- OVP1; Rhodospirillum rubrum [Serrano 2004]
- PPase; Arabidopsis thaliana, Beta vulgaris, Saccharomyces cerevisiae [Ferjani 2012, Sarafian 1992, Lin 1986, Sarafian 1989]
- PPase1; Trypanosoma cruzi [Serrano 2004]
- PPi-energized H+-PPase; Beta vulgaris, Zea mays, Arabidopsis thaliana, Vigna radiata [Rea 1992]
- proton pumping pyrophosphatase; Herpetomonas sp. [Soares Medeiros 2005]
- proton pyrophosphatase; Vigna radiata [Regmi 2016]
- proton-pumping dihosphatase; Beta vulgaris [Schmidt 1993]
- proton-pumping inorganic pyrophosphatase; Thermobifida fusca, Chloroflexus aurantiacus, Chlorobaculum tepidum, Novosphingobium aromaticivorans, Caldanaerobacter subterraneus subsp. tengcongensis, Rhodospirillum rubrum, Trypanosoma cruzi, Arabidopsis thaliana, Streptomyces coelicolor, Pyrobaculum aerophilum, Thermotoga maritima, Beta vulgaris [Serrano 2004, Davies 1992]
- proton-pumping pyrophosphatase; Beta vulgaris, Arabidopsis thaliana [Schmidt 1993, Khadilkar 2016]
- proton-pyrophosphatase (electrogenic proton-pump that couples diphosphate hydrolysis to the active transport of protons across membranes); Periplaneta americana [Motta 2009]
- proton-translocating inorganic pyrophosphatase; Arabidopsis thaliana, Oryza sativa, Vigna radiata, Beta vulgaris [Yoon 2013, Segami 2018, Rea 1985]
- proton-translocating vacuolar PPase; Arabidopsis thaliana [Ferjani 2012]
- pyrophosphate-driven proton pump; Nicotiana benthamiana [Graus 2018]
- Pyrophosphate-energized inorganic pyrophosphatase; Pyrobaculum aerophilum, Thermotoga maritima [Serrano 2004]
- pyrophosphate-energized proton pump; Pyrobaculum aerophilum, Thermotoga maritima [Serrano 2004]
- single-subunit H+ -PPase; Arabidopsis thaliana [Perez-Castineira 2011]
- soluble pyrophosphatase; Leishmania amazonensis [Espiau 2006]
- tonoplast H+-PPase; Beta vulgaris, Zea mays, Arabidopsis thaliana, Vigna radiata [Rea 1992]
- tonoplast H+-PPiase; Kalanchoe daigremontiana [White 1990]
- tonoplast H+-pyrophosphatase; Iris lactea [Meng 2017]
- tonoplast H+-translocating inorganic pyrophosphatase; Kalanchoe daigremontiana [White 1990]
- type I H+-pyrophosphatase; Populus trichocarpa [Yang 2015]
- type I proton-pumping pyrophosphatase; Arabidopsis thaliana [Pizzio 2017, Pizzio 2015]
- type-I H+-PPase; Nicotiana benthamiana [Graus 2018]
- V-ATPase; Arabidopsis thaliana [Perez-Castineira 2011]
- V-H+-PPase; Herpetomonas sp. [Soares Medeiros 2005]
- V-H-PPase; Triticum aestivum [Khoudi 2012]
- V-PPase; Pyrus communis, Vigna radiata, Zea mays, Hordeum vulgare, Arabidopsis thaliana, Solanum lycopersicum, Nicotiana benthamiana, Citrus sinensis, Citrus aurantiifolia, Citrus limettioides [Amemiya 2005, Kuo 2005, Wisniewski 2004, Fukuda 2006, Ferjani 2011, Mohammed 2012, Graus 2018, Marsh 2001, Segami 2018]
- vacuolar H+ -ATPase; Arabidopsis thaliana [Perez-Castineira 2011]
- vacuolar H+-PPase; Vigna radiata [Kuo 2005]
- vacuolar H+-pyrophosphatase; Pyrus communis, Vigna radiata, Arabidopsis thaliana, Beta vulgaris, Triticum aestivum, Sorghum bicolor, Populus trichocarpa [Amemiya 2005, Kuo 2005, Ferjani 2011, Schmidt 1993, Asaoka 2016, Hernandez 2016, Bhaskaran 2011, Khoudi 2012, Anjaneyulu 2014, Li 2010, Segami 2018, Yang 2015]
- vacuolar H+-translocating inorganic pyrophosphatase; Vigna radiata, Zea mays, Beta vulgaris, Arabidopsis thaliana [Kuo 2005, Wisniewski 2004, Britten 1992, Rea 1992]
- vacuolar inorganic pyrophosphatase; Vigna radiata [Maeshima 1990]
- vacuolar membrane proton-translocating inorganic pyrophosphatase; Vigna radiata [Maeshima 1989]
- vacuolar PPase; Vigna radiata [Maeshima 1990]
- vacuolar proton pyrophosphatase 1; Arabidopsis thaliana [Serrano 2004]
- vacuolar proton pyrophosphatase 2; Arabidopsis thaliana [Serrano 2004]
- vacuolar pyrophosphatase; Citrus sinensis, Citrus aurantiifolia, Citrus limettioides [Marsh 2001]
- vacuolar-type proton translocating pyrophosphatase 1; Trypanosoma cruzi [Serrano 2004]
- VHP; Nicotiana benthamiana [Graus 2018]
- VHP1; Arabidopsis thaliana [Segami 2018]
- VHP1 (isoform); Nicotiana benthamiana [Graus 2018]
- VHP2 (isoform); Nicotiana benthamiana [Graus 2018]
- VP1; Arabidopsis thaliana, Oryza sativa, Triticum aestivum [Yoon 2013, Khoudi 2012]
- VP1 (isoform); Solanum lycopersicum [Mohammed 2012]
- VP1-1; Zygophyllum xanthoxylon [Bao 2016]
- VP1.1; Populus trichocarpa [Yang 2015]
- VP2 (isoform); Solanum lycopersicum [Mohammed 2012]
- VP3 (isoform); Solanum lycopersicum [Mohammed 2012]
- Vpp1; Zea mays [Wisniewski 2004]
- VPPase; Sorghum bicolor [Anjaneyulu 2014]
- VSP1; Leishmania amazonensis [Espiau 2006]

References:
[Wang 1986] Wang, Y.; Leigh, R.A.; Kaestner, K.H.; Sze, H. Electrogenic H+-pumping pyrophosphatase in tonoplast vesicles of oat roots (1986), Plant Physiol., 81, 497-502.
[Hemalatha 2002] Hemalatha, K.P.; Prasad, D.S. Purification, physicochemical properties, and subcellular location of alkaline inorganic pyrophosphatase from sesame (Sesamum indicum L.) cotyledons (2002), Biochem. Cell Biol., 80, 215-224.
[Schultz 2003] Schultz, A.; Baltscheffsky, M. Properties of mutated Rhodospirillum rubrum H+-pyrophosphatase expressed in Escherichia coli (2003), Biochim. Biophys. Acta, 1607, 141-151.
[Schultz 2004] Schultz, A.; Baltscheffsky, M. Inhibition studies on Rhodospirillum rubrum H(+)-pyrophosphatase expressed in Escherichia coli (2004), Biochim. Biophys. Acta, 1656, 156-165.
[Yang 2004] Yang, S.J.; Jiang, S.S.; Hsiao, Y.Y.; Van, R.C.; Pan, Y.J.; Pan, R.L. Thermoinactivation analysis of vacuolar H(+)-pyrophosphatase (2004), Biochim. Biophys. Acta, 1656, 88-95.
[Islam 2003] Islam, M.K.; Miyoshi, T.; Kasuga-Aoki, H.; Isobe, T.; Arakawa, T.; Matsumoto, Y.; Tsuji, N. Inorganic pyrophosphatase in the roundworm Ascaris and its role in the development and molting process of the larval stage parasites (2003), Eur. J. Biochem., 270, 2814-2826.
[McIntosh 2002] McIntosh, M.T.; Vaidya, A.B. Vacuolar type H+ pumping pyrophosphatases of parasitic protozoa (2002), Int. J. Parasitol., 32, 1-14.
[Masuda 2002] Masuda, H.; Uchiumi, T.; Wada, M.; Ichiba, T.; Hachimori, A. Effects of replacement of prolines with alanines on the catalytic activity and thermostability of inorganic pyrophosphatase from thermophilic bacterium PS-3 (2002), J. Biochem., 131, 53-58.
[Nakanishi 2001] Nakanishi, Y.; Saijo, T.; Wada, Y.; Maeshima, M. Mutagenic analysis of functional residues in putative substrate-binding site and acidic domains of vacuolar H+-pyrophosphatase (2001), J. Biol. Chem., 276, 7654-7660.
[Drozdowicz 2003] Drozdowicz, Y.M.; Shaw, M.; Nishi, M.; Striepen, B.; Liwinski, H.A.; Roos, D.S.; Rea, P.A. Isolation and characterization of TgVP1, a type I vacuolar H+-translocating pyrophosphatase from Toxoplasma gondii. The dynamics of subcellular localization and the cellular effects of a diphosphonate inhibitor (2003), J. Biol. Chem., 278, 1075-1085.
[Lemercier 2004] Lemercier, G.; Espiau, B.; Ruiz, F.A.; Vieira, M.; Luo, S.; Baltz, T.; Docampo, R.; Bakalara, N. A pyrophosphatase regulating polyphosphate metabolism in acidocalcisomes is essential for Trypanosoma brucei virulence in mice (2004), J. Biol. Chem., 279, 3420-3425.
[Islam 2004] Islam, K.M.; Miyoshi, T.; Isobe, T.; Kasuga-Aoki, H.; Arakawa, T.; Matsumoto, Y.; Yokomizo, Y.; Tsuji, N. Temperature and metal ions-dependent activity of the family I inorganic pyrophosphatase from the swine roundworm Ascaris suum (2004), J. Vet. Med. Sci., 66, 221-223.
[Serrano 2004] Serrano, A.; Perez-Castineira, J.R.; Baltscheffsky, H.; Baltscheffsky, M. Proton-pumping inorganic pyrophosphatases in some archaea and other extremophilic prokaryotes (2004), J. Bioenerg. Biomembr., 36, 127-133.
[Seufferheld 2004] Seufferheld, M.; Lea, C.R.; Vieira, M.; Oldfield, E.; Docampo, R. The H(+)-pyrophosphatase of Rhodospirillum rubrum is predominantly located in polyphosphate-rich acidocalcisomes (2004), J. Biol. Chem., 279, 51193-51202.
[Espiau 2006] Espiau, B.; Lemercier, G.; Ambit, A.; Bringaud, F.; Merlin, G.; Baltz, T.; Bakalara, N. A soluble pyrophosphatase, a key enzyme for polyphosphate metabolism in Leishmania (2006), J. Biol. Chem., 281, 1516-1523.
[Amemiya 2005] Amemiya, T.; Kawai, Y.; Yamaki, S.; Shiratake, K. Enhancement of vacuolar H+-ATPase and H+-pyrophosphatase expression by phytohormones in pear fruit (2005), J. Jpn. Soc. Horticult. Sci., 74, 353-360.
[Kuo 2005] Kuo, S.Y.; Chien, L.F.; Hsiao, Y.Y.; Van Ru, C.; Yan, K.H.; Liu, P.F.; Mao, S.J.; Pan, R.L. Proton pumping inorganic pyrophosphatase of endoplasmic reticulum-enriched vesicles from etiolated mung bean seedlings (2005), J. Plant Physiol., 162, 129-138.
[Soares Medeiros 2005] Soares Medeiros, L.C.; Moreira, B.L.; Miranda, K.; de Souza, W.; Plattner, H.; Hentschel, J.; Barrabin, H. A proton pumping pyrophosphatase in acidocalcisomes of Herpetomonas sp. (2005), Mol. Biochem. Parasitol., 140, 175-182.
[Wisniewski 2004] Wisniewski, J.P.; Rogowsky, P.M. Vacuolar H+-translocating inorganic pyrophosphatase (Vpp1) marks partial aleurone cell fate in cereal endosperm development (2004), Plant Mol. Biol., 56, 325-337.
[Fukuda 2006] Fukuda, A.; Tanaka, Y. Effects of ABA, auxin, and gibberellin on the expression of genes for vacuolar H+ -inorganic pyrophosphatase, H+ -ATPase subunit A, and Na+/H+ antiporter in barley (2006), Plant Physiol. Biochem., 44, 351-358.
[Motta 2009] Motta, L.S.; Ramos, I.B.; Gomes, F.M.; de Souza, W.; Champagne, D.E.; Santiago, M.F.; Docampo, R.; Miranda, K.; Machado, E.A. Proton-pyrophosphatase and polyphosphate in acidocalcisome-like vesicles from oocytes and eggs of Periplaneta americana (2009), Insect Biochem. Mol. Biol., 39, 198-206.
[Perez-Castineira 2011] Perez-Castineira, J.R.; Hernandez, A.; Drake, R.; Serrano, A. A plant proton-pumping inorganic pyrophosphatase functionally complements the vacuolar ATPase transport activity and confers bafilomycin resistance in yeast (2011), Biochem. J., 437, 269-278.
[Ferjani 2011] Ferjani, A.; Segami, S.; Horiguchi, G.; Muto, Y.; Maeshima, M.; Tsukaya, H. Keep an eye on PPi: the vacuolar-type H+-pyrophosphatase regulates postgerminative development in Arabidopsis (2011), Plant Cell, 23, 2895-2908.
[Ferjani 2012] Ferjani, A.; Segami, S.; Horiguchi, G.; Sakata, A.; Maeshima, M.; Tsukaya, H. Regulation of pyrophosphate levels by H+-PPase is central for proper resumption of early plant development (2012), Plant Signal. Behav., 7, 38-42.
[Mohammed 2012] Mohammed, S.A.; Nishio, S.; Takahashi, H.; Shiratake, K.; Ikeda, H.; Kanahama, K.; Kanayama, Y. Role of Vacuolar H+-inorganic pyrophosphatase in tomato fruit development (2012), J. Exp. Bot., 63, 5613-5621.
[Schmidt 1993] Schmidt, A.L.; Briskin, D.P. Energy transduction in tonoplast vesicles from red beet (Beta vulgaris L.) storage tissue H+/substrate stoichiometries for the H+-ATPase and H+-PPase (1993), Arch. Biochem. Biophys., 301, 165-173 .
[Maeshima 1990] Maeshima, M. Oligomeric structure of H+-translocating inorganic pyrophosphatase of plant vacuoles (1990), Biochem. Biophys. Res. Commun., 168, 1157-1162 .
[Sarafian 1992] Sarafian, V.; Potier, M.; Poole, R.J. Radiation-inactivation analysis of vacuolar H+-ATPase and H+-pyrophosphatase from Beta vulgaris L. Functional sizes for substrate hydrolysis and for H+ transport (1992), Biochem. J., 283, 493-497 .
[Lin 1986] Lin, I.; Knight, W.B.; Hsueh, A.; Dunaway-Mariano, D. Investigation of the regiospecificity and stereospecificity of proton transfer in the yeast inorganic pyrophosphatase catalyzed reaction (1986), Biochemistry, 25, 4688-4692 .
[Fischer-Schliebs 1997] Fischer-Schliebs, E.; Mariaux, J.; Lüttge, U. Stimulation of H+-transport activity of vacuolar H+-ATPase by activation of H+-PPase in Kalanchoe blossfeldiana (1997), Biol. Plant., 39, 169-177 .
[Hedrich 1989] Hedrich, R.; Kurkdjian, A.; Guern, J.; Fluegge, U.I. Comparative studies on the electrical properties of the H+ translocating ATPase and pyrophosphatase of the vacuolar-lysosomal compartment (1989), EMBO J., 8, 2835-2841 .
[Asaoka 2016] Asaoka, M.M.; Segami, S.; Ferjani, A.; Maeshima, M. Contribution of PPi-hydrolyzing function of vacuolar H+-pyrophosphatase in vegetative growth of Arabidopsis evidenced by expression of uncoupling mutated enzymes (2016), Front. Plant Sci., 7, 415 .
[Hernandez 2016] Hernandez, A.; Herrera-Palau, R.; Madronal, J.M.; Albi, T.; Lopez-Lluch, G.; Perez-Castineira, J.R.; Navas, P.; Valverde, F.; Serrano, A. Vacuolar H+-pyrophosphatase AVP1 is involved in amine fungicide tolerance in Arabidopsis thaliana and provides tridemorph resistance in yeast (2016), Front. Plant Sci., 7, 85 .
[Pizzio 2017] Pizzio, G.A.; Hirschi, K.D.; Gaxiola, R.A. Conjecture regarding posttranslational modifications to the Arabidopsis type I proton-pumping pyrophosphatase (AVP1) (2017), Front. Plant Sci., 8, 1572 .
[Yoon 2013] Yoon, H.S.; Kim, S.Y.; Kim, I.S. Stress response of plant H+-PPase-expressing transgenic Escherichia coli and Saccharomyces cerevisiae a potentially useful mechanism for the development of stress-tolerant organisms (2013), J. Appl. Genet., 54, 129-133 .
[Maeshima 1989] Maeshima, M.; Yoshida, S. Purification and properties of vacuolar membrane proton-translocating inorganic pyrophosphatase from mung bean (1989), J. Biol. Chem., 264, 20068-20073 .
[Britten 1992] Britten, C.J.; Zhen, R.G.; Kim, E.J.; Rea, P.A. Reconstitution of transport function of vacuolar H+-translocating inorganic pyrophosphatase (1992), J. Biol. Chem., 267, 21850-21855 .
[Bhaskaran 2011] Bhaskaran, S.; Savithramma, D.L. Co-expression of Pennisetum glaucum vacuolar Na+/H+ antiporter and Arabidopsis H+-pyrophosphatase enhances salt tolerance in transgenic tomato (2011), J. Exp. Bot., 62, 5561-5570 .
[Khoudi 2012] Khoudi, H.; Maatar, Y.; Gouiaa, S.; Masmoudi, K. Transgenic tobacco plants expressing ectopically wheat H+-pyrophosphatase (H+-PPase) gene TaVP1 show enhanced accumulation and tolerance to cadmium (2012), J. Plant Physiol., 169, 98-103 .
[Anjaneyulu 2014] Anjaneyulu, E.; Reddy, P.S.; Sunita, M.S.; Kishor, P.B.; Meriga, B. Salt tolerance and activity of antioxidative enzymes of transgenic finger millet overexpressing a vacuolar H+-pyrophosphatase gene (SbVPPase) from Sorghum bicolor (2014), J. Plant Physiol., 171, 789-798 .
[Graus 2018] Graus, D.; Konrad, K.R.; Bemm, F.; Patir Nebioglu, M.G.; Lorey, C.; Duscha, K.; Guethoff, T.; Herrmann, J.; Ferjani, A.; Cuin, T.A.; Roelfsema, M.R.G.; Schumacher, K.; Neuhaus, H.E.; Marten, I.; Hedrich, R. High V-PPase activity is beneficial under high salt loads, but detrimental without salinity (2018), New Phytol., 219, 1421-1432 .
[Marsh 2001] Marsh, K.; Gonzalez, P.; Echeverria, E. Partial characterization of H+-translocating inorganic pyrophosphatase from 3 citrus varieties differing in vacuolar pH (2001), Physiol. Plant., 111, 519-526 .
[Bao 2016] Bao, A.K.; Du, B.Q.; Touil, L.; Kang, P.; Wang, Q.L.; Wang, S.M. Co-expression of tonoplast cation/H+ antiporter and H+-pyrophosphatase from xerophyte Zygophyllum xanthoxylum improves alfalfa plant growth under salinity, drought and field conditions (2016), Plant Biotechnol. J., 14, 964-975 .
[Li 2010] Li, Z.; Baldwin, C.M.; Hu, Q.; Liu, H.; Luo, H. Heterologous expression of Arabidopsis H+-pyrophosphatase enhances salt tolerance in transgenic creeping bentgrass (Agrostis stolonifera L.) (2010), Plant Cell Environ., 33, 272-289 .
[Segami 2018] Segami, S.; Asaoka, M.; Kinoshita, S.; Fukuda, M.; Nakanishi, Y.; Maeshima, M. Biochemical, structural and physiological characteristics of vacuolar H+-pyrophosphatase (2018), Plant Cell Physiol., 59, 1300-1308 .
[Rea 1992] Rea, P.A.; Britten, C.J.; Sarafian, V. Common identity of substrate binding subunit of vacuolar H+-translocating inorganic pyrophosphatase of higher plant cells (1992), Plant Physiol., 100, 723-732 .
[Pizzio 2015] Pizzio, G.A.; Paez-Valencia, J.; Khadilkar, A.S.; Regmi, K.; Patron-Soberano, A.; Zhang, S.; Sanchez-Lares, J.; Furstenau, T.; Li, J.; Sanchez-Gomez, C.; Valencia-Mayoral, P.; Yadav, U.P.; Ayre, B.G.; Gaxiola, R.A. Arabidopsis type I proton-pumping pyrophosphatase expresses strongly in phloem, where it is required for pyrophosphate metabolism and photosynthate partitioning (2015), Plant Physiol., 167, 1541-1553 .
[Khadilkar 2016] Khadilkar, A.S.; Yadav, U.P.; Salazar, C.; Shulaev, V.; Paez-Valencia, J.; Pizzio, G.A.; Gaxiola, R.A.; Ayre, B.G. Constitutive and companion cell-specific overexpression of AVP1, encoding a proton-pumping pyrophosphatase, enhances biomass accumulation, phloem loading, and long-distance transport (2016), Plant Physiol., 170, 401-414 .
[Rea 1985] Rea, P.A.; Poole, R.J. Proton-translocating inorganic pyrophosphatase in red beet (Beta vulgaris L.) tonoplast vesicles (1985), Plant Physiol., 77, 46-52 .
[Sarafian 1989] Sarafian, V.; Poole, R.J. Purification of an H+-translocating inorganic pyrophosphatase from vacuole membranes of red beet (1989), Plant Physiol., 91, 34-38 .
[White 1990] White, P.J.; Marshall, J.; Smith, J.A. Substrate kinetics of the tonoplast H+-translocating inorganic pyrophosphatase and its activation by free Mg (1990), Plant Physiol., 93, 1063-1070 .
[Torabian 2018] Torabian, S.; Farhangi-Abriz, S.; Rathjen, J. Biochar and lignite affect H+-ATPase and H+-PPase activities in root tonoplast and nutrient contents of mung bean under salt stress (2018), Plant Physiol. Biochem., 129, 141-149 .
[Regmi 2016] Regmi, K.C.; Pizzio, G.A.; Gaxiola, R.A. Structural basis for the reversibility of proton pyrophosphatase (2016), Plant Signal. Behav., 11, e1231294 .
[Davies 1992] Davies, J.M.; Poole, R.J.; Rea, P.A.; Sanders, D. Potassium transport into plant vacuoles energized directly by a proton-pumping inorganic pyrophosphatase (1992), Proc. Natl. Acad. Sci. USA, 89, 11701-11705 .
[Meng 2017] Meng, L.; Li, S.; Guo, J.; Guo, Q.; Mao, P.; Tian, X. Molecular cloning and functional characterisation of an H+-pyrophosphatase from Iris lactea (2017), Sci. Rep., 7, 17779 .
[Yang 2015] Yang, Y.; Tang, R.J.; Li, B.; Wang, H.H.; Jin, Y.L.; Jiang, C.M.; Bao, Y.; Su, H.Y.; Zhao, N.; Ma, X.J.; Yang, L.; Chen, S.L.; Cheng, X.H.; Zhang, H.X. Overexpression of a Populus trichocarpa H+-pyrophosphatase gene PtVP1.1 confers salt tolerance on transgenic poplar (2015), Tree Physiol., 35, 663-677 .